Synhexyl
KEGG compound C22779
Also called: Parahexyl; 3-Hexyl-7,8,9,10-tetrahydro-6,6,9-trimethyl-6H-dibenzo[b,d]pyran-1-ol

Properties:
- Formula: C22H32O2
- Exact mass: 328.2402
- Mol weight: 328.49

Classification:
- Narcotics and psychotropics in Japan [br08308.html] > Narcotics by Cabinet Order Article 1 (163 substances)

Cross-references:
- CAS: 117-51-1
- PubChem: 497620134
